# Mitochondrial respiratory chain complex IV, COX5A variant
Organism: Saccharomyces cerevisiae S288C
Complex Portal accession: CPX-1721
Also called: Cytochrome C oxidase; Cytochrome c oxidase; NADH cytochrome c oxidase; Mitochondrial electron transport complex IV; Cytochrome a3; Ferrocytochrome c: oxygen oxidoreductase
Assembly: Heterododecamer

Key role in aerobic respiration, in which mitochondrial enzymes accept electrons from electron carriers reduced in glycolysis and the tricarboxylic acid cycle. A complex metalloprotein that transfers electrons from reduced cytochrome c to molecular oxygen and conserves the free energy released in this exergonic reaction by maintaining a transmembrane proton gradient which is utilized to drive the synthesis of ATP or ion transport across the membrane. The four protons consumed in the reduction of one oxygen molecule to water are taken from the mitochondrial matrix and, coupled to this reaction, four additional protons are translocated from the matrix to the intermembrane space.

Gene Ontology: mitochondrial membrane (GO:0031966); cytochrome-c oxidase activity (GO:0004129); mitochondrial electron transport, cytochrome c to oxygen (GO:0006123); respiratory chain complex IV (GO:0045277); cellular respiration (GO:0045333)

Components:
- copper cation (CHEBI:23378), 3 copies
- heme (CHEBI:30413), 2 copies
- COX1 (Cytochrome c oxidase subunit 1, UniProt P00401), 1 copy
- COX2 processed chain (Cytochrome c oxidase subunit 2, UniProt P00410-PRO_0000006048), 1 copy
- COX3 (Cytochrome c oxidase subunit 3, UniProt P00420), 1 copy
- COX5A processed chain (Cytochrome c oxidase subunit 5A, mitochondrial, UniProt P00424-PRO_0000006097), 1 copy
- COX6 processed chain (Cytochrome c oxidase subunit 6, mitochondrial, UniProt P00427-PRO_0000006108), 1 copy
- COX4 processed chain (Cytochrome c oxidase subunit 4, mitochondrial, UniProt P04037-PRO_0000006114), 1 copy
- COX8 processed chain (Cytochrome c oxidase subunit 8, mitochondrial, UniProt P04039-PRO_0000006173), 2 copies
- COX9 processed chain (Cytochrome c oxidase subunit 9, mitochondrial, UniProt P07255-PRO_0000006076), 1 copy
- COX7 (Cytochrome c oxidase subunit 7, mitochondrial, UniProt P10174), 1 copy
- COX13 processed chain (Cytochrome c oxidase subunit 13, mitochondrial, UniProt P32799-PRO_0000006127), 1 copy
- COX12 (Cytochrome c oxidase subunit 12, mitochondrial, UniProt Q01519), 1 copy

EC: 7.1.1.9
Rhea reactions: RHEA:11436
Evidence: physical interaction evidence used in manual assertion (ECO:0000353); intact:EBI-2435962
References: PMID 18975062, PMID 7851399